A KEGG ortholog group

[Functional classification]
KEGG Orthology (KO) > Brite Hierarchies > Protein families: genetic information processing > Ubiquitin system
Ubiquitin system > Ubiquitin ligases (E3) > Multi subunit Ring-finger type E3 > Cul2 complex > Target recognizing subunit

This ortholog is protein fem-1 homolog B.
KEGG ortholog K10349
Symbol: FEM1B

[Genes in model organisms]
Homo sapiens (human): FEM1B
Mus musculus (house mouse): Fem1b
Drosophila melanogaster (fruit fly): Fem-1
Rattus norvegicus (rat): Fem1b
Danio rerio (zebrafish): fem1b

[Cross-references]
GO: 1990756 0005123

[References]
Lu D et al. Abnormal glucose homeostasis and pancreatic islet function in mice with inactivation of the Fem1b gene. Mol Cell Biol 25:6570-7 (2005) doi:10.1128/MCB.25.15.6570-6577.2005
